ssb regulon
Mycobacterium tuberculosis H37Rv, Abasy Atlas

Regulator gene: single-strand DNA-binding protein

Targets (4):
- ispD, 2-C-methyl-D-erythritol 4-phosphate cytidylyltransferase: weak evidence
- Rv1870c, hypothetical protein: weak evidence
- Rv3463, hypothetical protein: weak evidence
- infA, translation initiation factor IF-1: weak evidence
